Reduction of melanosome level
Key event 1630, AOP-Wiki

Level of organisation: Tissue
Upstream events: Reduction in melanin level
Downstream events: Reduction fo Pigmentation pattern

Part of:
- Inhibition of tyrosinase leads to decreased population in fish (AOP 292, as key event)